# C1a-C1b:*-N1a:C4a-C1b; C4a-C1b:*-*:C1a+O4a-C1b+O1a
KEGG reaction class RC00370 (atom-type changes at the reaction centre, the different atoms and the matched atoms)

Substrate-product pairs:
* Acetaldehyde / Ethanolamine

Reactions:
* Ethanolamine <=> Acetaldehyde + Ammonia (R00749)

Pathways:
* Glycerophospholipid metabolism (rn00564)
* Metabolic pathways (rn01100)

Orthologs:
* ethanolamine ammonia-lyase large subunit [EC:4.3.1.7] (K03735)
* ethanolamine ammonia-lyase small subunit [EC:4.3.1.7] (K03736)
* ethanolamine utilization protein EutA (K04019)
